Reaction: UDP + Chondroitin sulfate/heparan sulfate linkage region (GlcA-(Gal)2-Xyl-L-Ser (protein)) = (Gal)2-Xyl-L-Ser (protein) + UDP-alpha-D-glucuronate
Not balanced or not checked.
Compounds:
- UDP (MNXM1102128; chebi:58223), C9H11N2O12P2, charge -3, SMILES O=C1C=CN([C@@H]2O[C@H](COP(=O)([O-])OP(=O)([O-])[O-])[C@@H](O)[C@H]2O)C(=O)N1
- Chondroitin sulfate/heparan sulfate linkage region (GlcA-(Gal)2-Xyl-L-Ser (protein)) (MNXM163780; biggM:cs_cho_linkage)
- (Gal)2-Xyl-L-Ser (protein) (MNXM1104073; biggM:l2xser), C21H34N2O17*2, charge 0, SMILES [*]NC(=O)[C@H](CO[C@@H]1OC[C@@H](O[C@@H]2O[C@H](CO)[C@H](O)[C@H](O[C@@H]3O[C@H](CO)[C@H](O)[C@H](O)[C@H]3O)[C@H]2O)[C@H](O)[C@H]1O)NC([*])=O
- UDP-alpha-D-glucuronate (MNXM1104890; chebi:58052), C15H19N2O18P2, charge -3, SMILES O=C1C=CN([C@@H]2O[C@H](COP(=O)([O-])OP(=O)([O-])O[C@H]3O[C@H](C(=O)[O-])[C@@H](O)[C@H](O)[C@H]3O)[C@@H](O)[C@H]2O)C(=O)N1

The same reaction in each source database:
- BiGG: H+ + UDP C9H11N2O12P2 + Chondroitin sulfate/heparan sulfate linkage region (GlcA-(Gal)2-Xyl-L-Ser (protein)) = (Gal)2-Xyl-L-Ser (protein) + UDP-D-glucuronate

Names: UDP-D-glucuronate:galactosylgalactosylxylose glucuronosyltransferase, Golgi apparatus

Source identifiers: BiGG GLCATg_cho
MetaNetX MNXR100175
